Ganglioside GM3
===============

SwissLipids class SLM:000117129.
Abbreviation: MG(13:0/0:0/0:0)
Synonyms: α-N-acetylneuraminyl-(2→3)-β-D-galactosyl-(1→4)-β-D-glucosyl-(1↔1)-ceramide
Parent class: Ganglioside
Formula: C27H43N2O21R2
SMILES: CC(=O)N[C@@H]1[C@@H](O)C[C@@](O[C@H]2[C@@H](O)[C@@H](CO)O[C@@H](O[C@H]3[C@H](O)[C@@H](O)[C@H](OC[C@H](NC([*])=O)[C@H](O)[*])O[C@@H]3CO)[C@@H]2O)(O[C@H]1[C@H](O)[C@H](O)CO)C([O-])=O
ChEBI: CHEBI:79210
Subclasses: Ganglioside GM3 (d18:1(4E)); Ganglioside GM3(d18:0); Ganglioside GM3(t18:0); Ganglioside GM3(d20:0); Ganglioside GM3(d20:1(4E))
PMIDs: 10405317, 11298736, 11980897, 15502825, 15847605, 16934889, 20639193, 7487055, 7890749, 7980468, 8123671, 8643456, 8672428, 9694901